tri-(2-ethylhexyl)trimellitate
Xenopus laevis, Comparative Toxicogenomics Database, MeSH C036101

Interactions in context:
- tri-(2-ethylhexyl)trimellitate binds to and results in increased activity of ESR1.L protein (PMID 33049310)
- tri-(2-ethylhexyl)trimellitate binds to and results in increased activity of ESR2.L protein (PMID 33049310)
